3beta-hydroxysteroid 3-dehydrogenase
Rhea reaction RHEA:34787

Enzyme classification: EC 1.1.1.270, 3beta-hydroxysteroid 3-dehydrogenase
Equation: a 3beta-hydroxysteroid + NADP(+) = a 3-oxosteroid + NADPH + H(+)
Left side:
- a 3beta-hydroxysteroid [3β-hydroxy steroid]: CHEBI:36836; formula C19H31OR, charge 0; SMILES *C1CCC2C3CCC4C[C@@H](O)CCC4(C)C3CCC12C
- NADP(+) [NADP(3−)]: CHEBI:58349; formula C21H25N7O17P3, charge -3; SMILES NC(=O)c1ccc[n+]([C@@H]2O[C@H](COP(=O)([O-])OP(=O)([O-])OC[C@H]3O[C@@H](n4cnc5c(N)ncnc54)[C@H](OP(=O)([O-])[O-])[C@@H]3O)[C@@H](O)[C@H]2O)c1
Right side:
- a 3-oxosteroid [3-oxo steroid]: CHEBI:47788; formula C19H29OR, charge 0; SMILES *C1CCC2C3CCC4CC(=O)CCC4(C)C3CCC12C
- NADPH [NADPH(4−)]: CHEBI:57783; formula C21H26N7O17P3, charge -4; SMILES NC(=O)C1=CN([C@@H]2O[C@H](COP(=O)([O-])OP(=O)([O-])OC[C@H]3O[C@@H](n4cnc5c(N)ncnc54)[C@H](OP(=O)([O-])[O-])[C@@H]3O)[C@@H](O)[C@H]2O)C=CC1
- H(+) [hydron]: CHEBI:15378; formula H, charge 1; SMILES [H+]
Reaction SMILES (left to right): *C1CCC2C3CCC4C[C@@H](O)CCC4(C)C3CCC12C.NC(=O)C1=CC=C[N+]([C@@H]2O[C@H](COP(=O)([O-])OP(=O)([O-])OC[C@H]3O[C@@H](N4C=NC5=C4N=CN=C5N)[C@H](OP(=O)([O-])[O-])[C@@H]3O)[C@@H](O)[C@H]2O)=C1>>*C1CCC2C3CCC4CC(=O)CCC4(C)C3CCC12C.NC(=O)C1=CN([C@@H]2O[C@H](COP(=O)([O-])OP(=O)([O-])OC[C@H]3O[C@@H](N4C=NC5=C4N=CN=C5N)[C@H](OP(=O)([O-])[O-])[C@@H]3O)[C@@H](O)[C@H]2O)C=CC1.[H+]
Status: approved, chemically balanced.
Gene Ontology function: GO:0000253 3-beta-hydroxysteroid 3-dehydrogenase (NADP+) activity
Cross-references: MetaCyc RXN-13686; KEGG R12402
Specific form of: a secondary alcohol + NADP(+) = a ketone + NADPH + H(+) (RHEA:19257)
General form of 13 reaction(s):
- 5alpha-androstane-3beta,17beta-diol + NADP(+) = 17beta-hydroxy-5alpha-androstan-3-one + NADPH + H(+) (RHEA:16297)
- 4alpha-methyl-5alpha-cholest-7-en-3beta-ol + NADP(+) = 4alpha-methyl-5alpha-cholest-7-en-3-one + NADPH + H(+) (RHEA:18409)
- 3beta-hydroxy-5beta-pregnane-20-one + NADP(+) = 5beta-pregnan-3,20-dione + NADPH + H(+) (RHEA:22944)
- zymosterone + NADPH + H(+) = zymosterol + NADP(+) (RHEA:33459)
- progesterone + NADPH + H(+) = 3beta-hydroxypregn-4-ene-20-one + NADP(+) (RHEA:46216)
- 4alpha-methyl-5alpha-cholest-8-en-3-one + NADPH + H(+) = 4alpha-methyl-5alpha-cholest-8-en-3beta-ol + NADP(+) (RHEA:46832)
- 5alpha-cholest-8-en-3-one + NADPH + H(+) = 5alpha-cholest-8-en-3beta-ol + NADP(+) (RHEA:46852)
- a 3beta-hydroxy-Delta(5)-steroid + NADP(+) = a 3-oxo-Delta(5)-steroid + NADPH + H(+) (RHEA:56880)
- 3beta-hydroxy-5alpha-androstan-17-one + NADP(+) = 5alpha-androstan-3,17-dione + NADPH + H(+) (RHEA:56916)
- 5beta-dihydrotestosterone + NADPH + H(+) = 5beta-androstane-3beta,17beta-diol + NADP(+) (RHEA:69012)
- 5beta-androstane-3,17-dione + NADPH + H(+) = 3beta-hydroxy-5beta-androstane-17-one + NADP(+) (RHEA:69036)
- 5alpha-androstan-3,11,17-trione + NADPH + H(+) = 3beta-hydroxy-5alpha-androstan-11,17-dione + NADP(+) (RHEA:85555)
- 17beta-hydroxy-5alpha-androstan-3,11-dione + NADPH + H(+) = 3beta,17beta-dihydroxy-5alpha-androstan-11-one + NADP(+) (RHEA:85563)

Enzymes curated in Swiss-Prot (25 proteins, 15 organisms):
- Homo sapiens (Human): HSD3B1, 3 beta-hydroxysteroid dehydrogenase/Delta 5-->4-isomerase type 1 (P14060; experimental; PMID:1401999); HSD17B7, 3-keto-steroid reductase/17-beta-hydroxysteroid dehydrogenase 7 (P56937; physiological direction right-to-left; experimental; PMID:12829805, PMID:20659585); AKR1C1, Aldo-keto reductase family 1 member C1 (Q04828; physiological direction right-to-left; experimental; PMID:10998348, PMID:14672942, PMID:19218247); DHRS11, Dehydrogenase/reductase SDR family member 11 (Q6UWP2; experimental; PMID:26920053)
- Mesocricetus auratus (Golden hamster): HSD3B3, NADPH-dependent 3-keto-steroid reductase HSD3B3 (O35296; experimental; PMID:8547173); HSD3B1, 3 beta-hydroxysteroid dehydrogenase/Delta 5-->4-isomerase type 1 (Q60555; by similarity)
- Mus musculus (Mouse): Hsd17b7, 3-keto-steroid reductase/17-beta-hydroxysteroid dehydrogenase 7 (O88736; physiological direction right-to-left; experimental; PMID:12829805, PMID:20659585); Hsd3b1, 3 beta-hydroxysteroid dehydrogenase/Delta 5-->4-isomerase type 1 (P24815; by similarity); Dhrs11, Dehydrogenase/reductase SDR family member 11 (Q3U0B3; by similarity); Hsd3b5, NADPH-dependent 3-keto-steroid reductase Hsd3b5 (Q61694; experimental; PMID:7491113); Hsd3b4, NADPH-dependent 3-keto-steroid reductase Hsd3b4 (Q61767; experimental; PMID:8145763)
- Rattus norvegicus (Rat): Hsd3b1, 3 beta-hydroxysteroid dehydrogenase/Delta 5-->4-isomerase type 1 (P22071; experimental; PMID:1537836); Hsd3b5, NADPH-dependent 3-keto-steroid reductase Hsd3b5 (P27364; experimental; PMID:1537836); Hsd17b7, 3-keto-steroid reductase/17-beta-hydroxysteroid dehydrogenase 7 (Q62904; physiological direction right-to-left; curator inference; PMID:6946726)
- Bos taurus (Bovine): DHRS11, Dehydrogenase/reductase SDR family member 11 (Q3ZBV9; by similarity)
- Candida glabrata (strain ATCC 2001 / BCRC 20586 / JCM 3761 / NBRC 0622 / NRRL Y-65 / CBS 138) (Yeast) (Nakaseomyces glabratus): ERG27, 3-keto-steroid reductase (Q6FIV3)
- Debaryomyces hansenii (strain ATCC 36239 / CBS 767 / BCRC 21394 / JCM 1990 / NBRC 0083 / IGC 2968) (Yeast) (Torulaspora hansenii): ERG27, 3-keto-steroid reductase (Q6BNP0)
- Eremothecium gossypii (strain ATCC 10895 / CBS 109.51 / FGSC 9923 / NRRL Y-1056) (Yeast) (Ashbya gossypii): ERG27, 3-keto-steroid reductase (Q74ZZ0)
- Gallus gallus (Chicken): DHRS11, Dehydrogenase/reductase SDR family member 11 (Q71R50; by similarity)
- Kluyveromyces lactis (strain ATCC 8585 / CBS 2359 / DSM 70799 / NBRC 1267 / NRRL Y-1140 / WM37) (Yeast) (Candida sphaerica): ERG27, 3-keto-steroid reductase (Q6CJC2)
- Macaca fascicularis (Crab-eating macaque) (Cynomolgus monkey): AKR1C1, Aldo-keto reductase family 1 member C1 (Q95JH7; physiological direction right-to-left; by similarity)
- Macaca fuscata fuscata (Japanese macaque): AKR1C1, Aldo-keto reductase family 1 member C1 (Q95JH6; physiological direction right-to-left; by similarity)
- Macaca mulatta (Rhesus macaque): HSD3B1, 3 beta-hydroxysteroid dehydrogenase/Delta 5-->4-isomerase type 1 (P27365; by similarity)
- Pongo abelii (Sumatran orangutan) (Pongo pygmaeus abelii): AKR1C1, Aldo-keto reductase family 1 member C1 (Q5REQ0; physiological direction right-to-left; by similarity)
- Yarrowia lipolytica (strain CLIB 122 / E 150) (Yeast) (Candida lipolytica): ERG27, 3-keto-steroid reductase (Q6CE88)

Literature: PMID:12829805, PMID:10535978
